tbpl2 (ZFIN:ZDB-GENE-040520-3)
Organism: Danio rerio
Type: Gene Ontology causal activity model

Annotated activities:
- tbpl2 has DNA binding [direct assay: PMID 15062100]
- tbpl2 acts causally upstream of or within hemopoiesis [mutant phenotype: PMID 19777587]
- tbpl2 acts causally upstream of or within DNA-templated transcription initiation [direct assay: PMID 15062100]
Other statements:
- tbpl2 (contributes to transcription cis-regulatory region binding (input taf3)) [physical interaction: PMID 19777587]
- tbpl2 (located in nucleus) [curator inference: PMID 15062100]